Automatic matches of the figure's words to Homo sapiens gene names (unchecked): FAS, FAF1, CTNNB1, E2F1, IGF2BP1

Caption: Possible transforming pathway. The point mutation in FAF1 is believed to cause a loss of function (crossed out in red). This may lead to an overactivity of the WNT signaling pathway. Consistently, E2F1 (activated by LEF1) and igf2bp1 (a transcriptional target of the WNT pathway) have been identified to be upregulated in the molecular analysis. In contrast to the negative regulator FAF1, IGF2BP1 is a positive regulator of NF-κB activity. The overactivity of the NF-κB pathway and the reduced efficacy of FAS signaling can be transforming.
Paper: Molecular Analysis of a Recurrent Sarcoma Identifies a Mutation in FAF1. Georg F. Weber. Sarcoma. 2015;2015:839182. PMC4377510, Figure 5
Pathway figure: Possible transforming pathway
